# Risperidone Drug Metabolism Action Pathway (PW144845)

Organism: Homo sapiens
Category: Drug Action

## Compounds and other labels in the diagram
Risperidone